Ortholog: enediyne biosynthesis protein CalE1
KEGG ortholog K21168
Symbol: calE1

Pathways
* Biosynthesis of enediyne antibiotics (map01059)
* Metabolic pathways (map01100)
* Biosynthesis of secondary metabolites (map01110)

Modules
* 10-membered enediyne core biosynthesis, malonyl-CoA => 3-hydroxyhexadeca-4,6,8,10,12,14-hexaenoyl-ACP => 10-membered enediyne core (M00825)

Functional classification
* KEGG Orthology (KO) > Brite Hierarchies > Protein families: metabolism > Polyketide biosynthesis proteins
* Polyketide biosynthesis proteins > Polyketide tailoring proteins > Others

Cross-references
* COG: COG0635

References
* Ahlert J et al. The calicheamicin gene cluster and its iterative type I enediyne PKS. Science 297:1173-6 (2002) PMID:12183629
